Tirap: innate immunity interactions
Curated in InnateDB. Organism: Mus musculus.

Socs1 interacts with Tirap (physical association). coimmunoprecipitation, hepatocyte, liver, PMID 19296467; affinity chromatography technology, PMID 19296467
Tirap interacts with Il17rd (physical association). anti tag coimmunoprecipitation, epithelial cell, embryonic kidney cell line, PMID 25808990
Tirap interacts with Myd88 (physical association). coimmunoprecipitation, endothelial cell, lung, PMID 19948740
Tirap interacts with Pik3r1 (physical association). anti bait coimmunoprecipitation, macrophage, ascites, PMID 19574958
Tirap interacts with Tlr4 (physical association). coimmunoprecipitation, endothelial cell, lung, PMID 19948740
Tirap physically interacts with Btk (physical interaction). anti tag coimmunoprecipitation, kidney cell line, PMID 12724322
Tirap physically interacts with Il1r1 (physical interaction). gst pull down, kidney cell line, PMID 15004556